Transport systems of one family in the Transporter Classification Database (Putative transport proteins).

Uncharacterized protein of 456 aas and 14 TMSs.
Example: UP of Bifidobacterium magnum
Protein: WP_022859683.1 - hypothetical protein - Bifidobacterium magnum - 14 TMS

Uncharacterized protein of 445 aas and 14 TMSs.
Example: UP of Lactobacillus brevis
Protein: WP_081374788.1 - hypothetical protein - Lactobacillus brevis - 13 TMS

Uncharacterized protein of 437 aas and 14 TMSs.
Example: UP of Lactobacillus reuteri
Protein: WP_019251890.1 - hypothetical protein - Lactobacillus reuteri - 14 TMS

Uncharacterized protein of 443 aas and 13 TMSs.
Example: UP of Enterococcus faecalis
Protein: WP_033917854.1 - hypothetical protein - Enterococcus faecalis - 12 TMS

Uncharacterized protein of 453 aas and 13 TMSs.
Example: UP of Carnobacterium maltaromaticum
Protein: WP_035064856.1 - hypothetical protein - Carnobacterium maltaromaticum - 12 TMS

Name of this entry: The 14 TMS Uncharacterized Bacterial Protein-18 (UBP18) Family (TC 9.B.271).